Regulon: UreR regulon
Organism: Pseudomonas mendocina ymp
Source: RegPrecise 3
Regulator type: Transcription factor
Size: 6 genes in 2 operons
Method: comparative genomics reconstruction; positions are relative to the first gene's start codon
Regulator family: GntR/Others
Regulator locus tag: Pmen_0307
Regulog: UreR - Pseudomonadaceae

Regulated operons:
- ureA-ureB-ureC-ureD-ureH. Sites: ACTGTTCGGGCCGGT at -286 (score 4.1); GCCGGTCAGTCCAGT at -277 (score 4.7); ACTGTTCAGACCAGT at -138 (score 5.2). Genes: ureA (Pmen_0306): Amino acid ABC transporter, periplasmic amino acid-binding protein; ureB (Pmen_0305): Amino acid ABC transporter, permease protein; ureC (Pmen_0304): Amino acid ABC transporter, permease protein; ureD (Pmen_0303): Amino acid ABC transporter, ATP-binding protein; ureH (Pmen_0302): Ureidoglycolate hydrolase (EC 3.5.3.19).
- ureR. Sites: ACTGGTCTGAACAGT at -164 (score 5.2); ACTGGACTGACCGGC at -25 (score 4.7); ACCGGCCCGAACAGT at -16 (score 4.1). Genes: ureR (Pmen_0307): Transcriptional regulator, GntR family.
